Organism: Pseudomonas aeruginosa PAO1
Location: Cytoplasmic
General function: regulation of cellular response to oxidative stress, positive regulation of secondary metabolite biosynthetic process, regulation of transcription, DNA-templated
Specific function: sequence-specific DNA binding transcription factor activity

Protein: OspR (ospR, PA2825)